Organism: Homo sapiens

Regulation collected from pathway and interaction resources:
FYN (Tyrosine-protein kinase Fyn) acts on [this gene product] [ELM, HINT, HPRD, IntAct, Lit-BM-17, NetPath, PhosphoPoint, PhosphoSite, SPIKE, dbPTM; PMID 18056706, 10790433, 23866081, 16713569, 18070987, 18083107, 19690332]
LYN (Tyrosine-protein kinase Lyn) activates [this gene product] [HINT, HPRD, IntAct, PhosphoPoint, RLIMS-P, SIGNOR, dbPTM, iPTMnet, phosphoELM; PMID 10790433, 18070987, 23866081, 16920712, 17905674, 18083107, 19690332]
CSK (Tyrosine-protein kinase CSK) acts on [this gene product] [BioGRID, Cui2007, HINT, HPRD, IntAct, PhosphoPoint, Wang; PMID 31125786, 10790433, 18070987, 32707033, 33961781]
LCK (Tyrosine-protein kinase Lck) inhibits [this gene product] [HINT, HPRD, PhosphoPoint, Wang; PMID 10790433, 18070987]
NHERF1 (Na(+)/H(+) exchange regulatory cofactor NHE-RF1) acts on [this gene product] [DOMINO, HINT, HPRD, IntAct, Lit-BM-17, PDZBase, SPIKE; PMID 11684085, 33961781]
PTPN11 (Tyrosine-protein phosphatase non-receptor type 11) inhibits [this gene product] [DEPOD, HPRD, Wang; PMID 14967142, 10790433]
ABL1 (Tyrosine-protein kinase ABL1) acts on [this gene product] [HPRD, Lit-BM-17, PhosphoPoint; PMID 9334312]
HDAC3 (Histone deacetylase 3) inhibits [this gene product] [NRF2ome; PMID 18241676]
NFKBIE (NF-kappa-B inhibitor epsilon) inhibits [this gene product] [NRF2ome; PMID 18241676]
SRC (Proto-oncogene tyrosine-protein kinase Src) acts on [this gene product] [PhosphoSite, iPTMnet; PMID 10790433]
SYK (Tyrosine-protein kinase SYK) acts on [this gene product] [HPRD, PhosphoPoint; PMID 10790433]
ZAP70 (Tyrosine-protein kinase ZAP-70) inhibits [this gene product] [HPRD, PhosphoPoint, Wang; PMID 10790433]
Signalling regulators without a cited paper, each inhibits [this gene product]: B2M, CD247, CD3D, CD3E, CD3G, CD4, CD8A, CD8B, HLA-A, HLA-DRA, HLA-DRB1, PDGFB, PDGFRB [Wang]; CREB3, CTNNB1, EIF4EBP1 [KEGG]
Signalling regulators without a cited paper, each activates [this gene product]: CAMK2A, CAMK4, GRK7, MKNK2 [KEGG]; EGF [Wang]
EPAS1 (Endothelial PAS domain-containing protein 1) regulates transcription of [this gene product] [PAZAR; PMID 20061373]
FOXP3 (Forkhead box protein P3) regulates transcription of [this gene product] [HTRIdb; PMID 20554955]
Phosphorylation at Tyr317 by FYN [PhosphoSite, RLIMS-P, SIGNOR, dbPTM; PMID 16920712, 17905674, 10790433, 18070987, 18083107, 19690332]; LYN [PhosphoSite, RLIMS-P, SIGNOR, dbPTM; PMID 16920712, 17905674, 10790433, 18070987, 18083107, 19690332]; SRC [PhosphoSite]
Phosphorylation at Tyr387 by LYN [SIGNOR; PMID 16920712]
Phosphorylation at Tyr417 by LYN [SIGNOR; PMID 16920712]

Intercellular roles and location: extracellular, intracellular, plasma membrane, plasma membrane transmembrane, transmembrane, transmembrane predicted
NetPath pathways: T Cell Receptor (TCR); Thymic stromal lymphopoietin (TSLP)
SignaLink pathways: Receptor tyrosine kinase; T-cell receptor

Target: PAG1
Identifier: Q9NWQ8
Protein name: Phosphoprotein associated with glycosphingolipid-enriched microdomains 1